Reaction: dolichyl phosphate (MNXM1107957) + alpha-D-mannopyranose (MNXM1364106) = dolichyl beta-D-mannosyl phosphate (MNXM733595) + H2O (WATER)
Mass and charge balanced.
Compounds:
- dolichyl phosphate (MNXM1107957; chebi:16214), C25H45O4P, charge 0, SMILES CC(C)=CCC/C(C)=C/CC/C(C)=C/CC/C(C)=C\CCC(C)CCOP(=O)(O)O
- alpha-D-mannopyranose (MNXM1364106; chebi:28729), C6H12O6, charge 0, SMILES OC[C@H]1O[C@H](O)[C@@H](O)[C@@H](O)[C@@H]1O
- dolichyl beta-D-mannosyl phosphate (MNXM733595; chebi:17624), C31H55O9P, charge 0, SMILES CC(C)=CCC/C(C)=C/CC/C(C)=C/CC/C(C)=C\CCC(C)CCOP(=O)(O)O[C@@H]1O[C@H](CO)[C@@H](O)[C@H](O)[C@@H]1O
- H2O (WATER; mnx:WATER), H2O, charge 0, SMILES [H]O[H]

The same reaction in each source database:
- ModelSEED: H2O + Dolichyl phosphate D-mannose = H+ + Dolichyl phosphate + alpha-D-Mannose

Names: Dolichyl-beta-D-mannosyl-phosphate dolichylphosphohydrolase; R01328; dolichylphosphate-mannose phosphodiesterase
EC numbers: 3.1.4.49 (dolichylphosphate-mannose phosphodiesterase)
Source identifiers: ModelSEED rxn15177
MetaNetX MNXR173182
